Apoptotic signaling networks in hepatocyte lipotoxicity
Lipotoxic lethal and sublethal stress signaling in hepatocytes: relevance to NASH pathogenesis. Petra Hirsova, et al. J Lipid Res. 2016 Oct;57(10):1758-1770. PMC5036373, F3

Apoptotic signaling networks in hepatocyte lipotoxicity. Hepatocyte treatment with palmitate results in ligand-independent clustering and activation of the TRAIL-R2, causing caspase-dependent cell death. Active caspase 8 cleaves Bid into its truncated form (tBid), which translocates to mitochondria to promote release of proapoptotic factors, such as cytochrome c. Palmitate also induces ER stress, which upregulates proapoptotic PUMA and TRAIL-R2 via transcription factor CHOP. Increased levels of PUMA facilitate hepatocyte apoptosis via the mitochondrial pathway. Palmitate has also been found to cause cellular depletion of miR-296-5p, a microRNA that, via complementary binding to the 3′-UTR of PUMA mRNA, causes its degradation. Loss of miR-296-5p during lipotoxicity removes this break on PUMA posttranscriptional regulation, thereby increasing cellular levels of PUMA. Finally, palmitate induces autophagic degradation of Keap1, resulting in JNK activation and PUMA upregulation. Along with other proapoptotic inputs, PUMA sensitizes the hepatocyte to Bax activation and MOMP culminating in cell death.

Candidate Homo sapiens genes, from OCR of the figure and alias matching: CASP5, CASP6, CASP7, CASP8, CASP9, MAPK9, MAPK10, KEAP1, BBC3, CASP14, CASP10, MAPK8, CASP1, CASP4, BID, TNFRSF10B, CASP12, CASP3, CASP2
